iBWG_1329: Glycine and Serine Metabolism
Organism: Escherichia coli BW2952
14 reactions and 14 genes.

reaction | equation | compartment | EC | gene rule | PMID
DSERDHr: D-serine dehydrogenase | NADP+ + D-Serine <=> 2-Aminomalonate semialdehyde + H+ + NADPH | cytosol | - | BWG_RS07530 | -
LSERDHr: L-serine dehydrogenase | NADP+ + L-Serine <=> 2-Aminomalonate semialdehyde + H+ + NADPH | cytosol | 1.1.1.276 | BWG_RS07530 | -
GLYCK2: Glycerate kinase | ATP + (R)-Glycerate => D-Glycerate 2-phosphate + ADP + H+ | cytosol | 2.7.1.31, 2.7.1.165 | BWG_RS15655 | -
PGCD: Phosphoglycerate dehydrogenase | 3-Phospho-D-glycerate + NAD+ => 3-Phosphohydroxypyruvate + H+ + NADH | cytosol | 1.1.1.95 | BWG_RS14595 | -
PSERT: Phosphoserine transaminase | 3-Phosphohydroxypyruvate + L-Glutamate => 2-Oxoglutarate + O-Phospho-L-serine | cytosol | 2.6.1.52 | BWG_RS04240 | -
PSP_L: Phosphoserine phosphatase (L-serine) | H2O + O-Phospho-L-serine => Phosphate + L-Serine | cytosol | 3.1.3.3 | BWG_RS22685 | -
GHMT2r: Glycine hydroxymethyltransferase, reversible | L-Serine + 5,6,7,8-Tetrahydrofolate <=> Glycine + H2O + 5,10-Methylenetetrahydrofolate | cytosol | 2.1.2.1 | BWG_RS12740 | -
GLYAT: Glycine C-acetyltransferase | Acetyl-CoA + Glycine <=> L-2-Amino-3-oxobutanoate + CoA | cytosol | 2.3.1.29, 2.3.1.37 | BWG_RS18250 | -
SERD_L: L-serine deaminase | L-Serine => Ammonium + Pyruvate | cytosol | 4.3.1.15, 4.3.1.19, 4.3.1.17 | BWG_RS15605 or BWG_RS08950 or BWG_RS08950 or BWG_RS18745 | -
PSP_Lpp: Phospho-L-serine phosphatase (periplasmic) | H2O + O-Phospho-L-serine => Phosphate + L-Serine | periplasm | 3.1.3.3 | BWG_RS20890 | -
MTRPOX: N-methyltryptophan oxidase | N-Methyltryptophan + H2O + O2 => Formaldehyde + Hydrogen peroxide + L-Tryptophan | cytosol | 1.5.3.2 | BWG_RS05060 | -
SARCOX: Sarcosine oxidase | H2O + O2 + Sarcosine => Formaldehyde + Glycine + Hydrogen peroxide | cytosol | 1.5.3.1 | BWG_RS05060 | -
SERD_D: D-serine deaminase | D-Serine => Ammonium + Pyruvate | cytosol | 4.3.1.18 | BWG_RS11780 | -
THRD: L-threonine dehydrogenase | NAD+ + L-Threonine => L-2-Amino-3-oxobutanoate + H+ + NADH | cytosol | 1.1.1.103 | BWG_RS18245 | -

Genes: BWG_RS07530, BWG_RS12740, BWG_RS18250, BWG_RS15655, BWG_RS14595, BWG_RS22685, BWG_RS20890, BWG_RS04240, BWG_RS05060, BWG_RS15605, BWG_RS08950, BWG_RS18745, BWG_RS11780, BWG_RS18245